Possible Homo sapiens genes, matched automatically to the figure's text: SLC27A1, WDTC1, STAT1

Caption: Energy metabolic map of enzymes up-regulated on the transcriptional and translational levels by STAT1. The majority of enzymes belonged to the glycolytic pathway. The two citrate cycle enzymes produce reduced forms of the coenzymes nicotinamide adenine dinucleotide (NADH) and flavin adenine dinucleotide (FADH2), which donate electrons in the oxidative phosphorylation pathway. Also, three subunits of the catalytic core of mitochondrial adenosine triphosphate synthase (F1) were identified. Red, up-regulated by Signal Transducer and Activator of Transcription 1 (STAT1). See Table 2 for further details.
Paper: STAT1-dependent expression of energy metabolic pathways links tumour growth and radioresistance to the Warburg effect. Sean P Pitroda, et al. BMC Med. 2009;7:68-68. PMC2780454, F4
Pathway figure: Energy metabolic map of enzymes up-regulated on the transcriptional and translational levels by STAT1
